Organism: Janthinobacterium sp. (strain Marseille) (Minibacterium massiliensis)

Sub-pathway: chorismate from D-erythrose 4-phosphate and phosphoenolpyruvate
Step 3 of 7: 3-dehydroquinate dehydratase, gene aroQ (mma_2970), UniProt A6T2B3, EC 4.2.1.10
  3-dehydroquinate = 3-dehydroshikimate + H2O [RHEA:21096]
  Function: Catalyzes a trans-dehydration via an enolate intermediate.
  Evidence for the pathway: by sequence model
Step 4 of 7: Shikimate dehydrogenase (NADP(+)), gene aroE (mma_2962), UniProt A6T2A5, EC 1.1.1.25
  shikimate + NADP(+) = 3-dehydroshikimate + NADPH + H(+) [RHEA:17737]
  Evidence for the pathway: by sequence model
Step 6 of 7: 3-phosphoshikimate 1-carboxyvinyltransferase, gene aroA (mma_2670), UniProt A6T1G3, EC 2.5.1.19
  3-phosphoshikimate + phosphoenolpyruvate => 5-O-(1-carboxyvinyl)-3-phosphoshikimate + phosphate [RHEA:21256]
  Location: Cytoplasm
  Evidence for the pathway: by sequence model
Step 7 of 7: Chorismate synthase, gene aroC (mma_2174), UniProt A6T017, EC 4.2.3.5
  5-O-(1-carboxyvinyl)-3-phosphoshikimate = chorismate + phosphate [RHEA:21020]
  Cofactors: FMNH2
  Evidence for the pathway: by sequence model

Pathway: chorismate biosynthesis (metabolic intermediate biosynthesis) in Janthinobacterium sp. (strain Marseille) (Minibacterium massiliensis).
